Sigvotatug (USAN/INN)
KEGG drug D13006

Properties:
* Formula: C6518H10096N1708O2088S40
* Exact mass: 146984.5165
* Mol weight: 147074.76
* Type: Peptide Monoclonal antibody
* Sequence: (Heavy chain) QFQLVQSGAE VKKPGASVKV SCKASGYSFT DYNVNWVRQA PGQGLEWIGV INPKYGTTRY NQKFKGRATL TVDKSTSTAY MELSSLRSED TAVYYCTRGL NAWDYWGQGT LVTVSSASTK GPSVFPLAPS SKSTSGGTAA LGCLVKDYFP EPVTVSWNSG ALTSGVHTFP AVLQSSGLYS LSSVVTVPSS SLGTQTYICN VNHKPSNTKV DKKVEPKSCD KTHTCPPCPA PELLGGPSVF LFPPKPKDTL MISRTPEVTC VVVDVSHEDP EVKFNWYVDG VEVHNAKTKP REEQYNSTYR VVSVLTVLHQ DWLNGKEYKC KVSNKALPAP IEKTISKAKG QPREPQVYTL PPSRDELTKN QVSLTCLVKG FYPSDIAVEW ESNGQPENNY KTTPPVLDSD GSFFLYSKLT VDKSRWQQGN VFSCSVMHEA LHNHYTQKSL SLSPGK (Light chain) DIQMTQSPSS LSASVGDRVT ITCGASENIY GALNWYQQKP GKAPKLLIYG ATNLEDGVPS RFSGSGSGRD YTFTISSLQP EDIATYYCQN VLTTPYTFGQ GTKLEIKRTV AAPSVFIFPP SDEQLKSGTA SVVCLLNNFY PREAKVQWKV DNALQSGNSQ ESVTEQDSKD STYSLSSTLT LSKADYEKHK VYACEVTHQG LSSPVTKSFN RGEC (Disulfide bridge: H22-H96, H143-H199, H219-L214, H225-H'225, H'228-H'228, H260-H320, H366-H424, H'22-H'96, H'143-H'199, H'219-L'214, H'260-H'320, H'366-H'424, L23-L88, L134-L194, L'23-L'88, L'134-L'194)

Efficacy:
* Antineoplastic

Targets:
* ITGB6

Pathways of the targets:
* PI3K-Akt signaling pathway (hsa04151)
* Focal adhesion (hsa04510)
* ECM-receptor interaction (hsa04512)
* Regulation of actin cytoskeleton (hsa04810)

Classification:
* Target-based classification of drugs > Cell surface molecules and ligands > Cell adhesion molecules: other families > Integrins > ITGB6

Cross-references:
* CAS: 2764774-90-3
* PubChem: 504099522
* » Japanese version   » Back
